MNXR202591: reaction in the MetaNetX namespace

Reaction: N,N-dimethyl-cadaverine (MNXM1378087) + 2,6,9-trimethyl-13-oxatetracyclo[6.3.1.1(6,9).0(1,5)]tridecane carbocation (MNXM1379602) = pre-flavunoidine (MNXM1378599) + H(+) (MNXM1)
Mass and charge balanced.

The same reaction in each source database:
- Rhea 77079: N,N-dimethyl-cadaverine + 2,6,9-trimethyl-13-oxatetracyclo[6.3.1.1(6,9).0(1,5)]tridecane carbocation = pre-flavunoidine + H(+)
